Catecholamine biosynthesis

Organism: Homo sapiens
Source: Reactome R-HSA-209905; GO: catecholamine biosynthetic process (GO:0042423)

Part of: Metabolism of amine-derived hormones

The catecholamine neurotransmitters dopamine, noradrenaline and adrenaline are found in nervous tissue of animals. They are synthesized in catecholaminergic neurons by four enzymes from tyrosine to adrenaline: tyrosine hydroxylase (TH); aromatic L-amino acid decarboxylase (AADC); dopamine beta-hydroxylase (DBH); and phenylethanolamine N-methyltransferase (PNMT).
Evidence (PubMed): 363400, 10691773, 1684650

Steps in order:

Step 1: Tyrosine is hydroxylated to dopa
Tyrosine hydroxylase (TH) is the first enzyme in catecholamine biosynthesis, as well as being the rate-limiting enzyme in that process. TH requires tetrahydrobiopterin and uses iron as a cofactor in the 3,4-hydroxylation of tyrosine to produce dopa. Four isoforms of TH are expressed in the human brain and all have enzymatic activity (Nagatsu, T, 1989; Lewis, DA et al, 1993).
Reaction: O2 + BH4 + L-Tyr => Dopa + 4aOH-BH4
Compartment: cytosol
Catalyst: TH:Fe2+, tyrosine 3-monooxygenase activity (EC 1.14.16.2)
Where:
  BH4 = sapropterin
  L-Tyr = L-tyrosine zwitterion
  Dopa = L-dopa zwitterion
  4aOH-BH4 = 4a-hydroxy-L-erythro-5,6,7,8-tetrahydrobiopterin
  TH:Fe2+ = complex of TH, Fe2+
Evidence (PubMed): 2575455, 8101641, 10691773
Followed by: step 2

Step 2: Dopa is decarboxylated to dopamine
Aromatic L-amino acid decarboxylase (AADC, dopa decarboxylase) decarboxylates dopa to form dopamine.
Reaction: Dopa => DA + CO2
Compartment: cytosol
Catalyst: DDC dimer, aromatic-L-amino-acid decarboxylase activity (EC 4.1.1.28)
Where:
  DA = dopaminium(1+)
  DDC dimer = complex of 2 PXLP-DDC
  PXLP-DDC: with N6-pyridoxal phosphate-L-lysine at 303
Evidence (PubMed): 1540578, 10691773, 2590185
Followed by: step 3
Leads on, in another pathway, to: Loading of dopamine into synaptic veiscles (in Norepinephrine Neurotransmitter Release Cycle)

Step 3: Dopamine translocates to a secretory vesicle
While dopamine is synthesized in the cytosol, its conversion to noradrenaline is mediated by a vesicle-associated enzyme. The process by which dopamine is transported across the vesicle membrane has not been elucidated yet, however.
Reaction: DA [cytosol] => DA [clathrin-sculpted monoamine transport vesicle lumen]
Evidence (PubMed): 16339215
Followed by: step 4

Step 4: Dopamine is oxidised to noradrenaline
Dopamine beta-hydroxylase (DBH; dopamine beta-monooxygenase) is a copper-containing glycoprotein consisting of four identical subunits and catalyzes the oxidation of dopamine to norepinephrine. It requires ascorbic acid as an electron donor. DBH is localized in the norepinephrinergic and epinephrinergic neurons in the central nervous system. The enzyme exists in the secretory vesicles as both soluble and membrane-bound forms. The soluble form is secreted with catecholamines by exocytosis whereas the membrane-bound form is recycled into the vesicles.
Reaction: AscH- [secretory granule lumen] + O2 [secretory granule lumen] + DA [clathrin-sculpted monoamine transport vesicle lumen] => DHA [secretory granule lumen] + NAd [secretory granule lumen] + H2O [secretory granule lumen]
Catalyst: DBH tetramer [secretory granule lumen], dopamine beta-monooxygenase activity (EC 1.14.17.1)
Where:
  AscH- = L-ascorbate
  DHA = L-dehydroascorbate
  NAd = (R)-noradrenaline(1+)
  DBH tetramer = complex of 4 DBH(40-617), 8 Cu2+, 4 PQQ
  PQQ = pyrroloquinoline quinone
Evidence (PubMed): 7961964, 1857555, 3443096
Follows, from another pathway: Loading of dopamine into synaptic veiscles (in Norepinephrine Neurotransmitter Release Cycle)
Followed by: step 5

Step 5: Noradrenaline translocates to the cytosol
While noradrenaline is synthesized in the secretory vesicle, its conversion to adrenaline is mediated by a cytosolic enzyme. The process by which noradrenaline is transported across the vesicle membrane has not been worked out, however.
Reaction: NAd [secretory granule lumen] => NAd [cytosol]
Evidence (PubMed): 16047163
Followed by: step 6

Step 6: Noradrenaline is converted to adrenaline
Phenylethanolamine N-methyltransferase (PNMT) is the terminal enzyme in catecholamine biosynthesis. It performs transmethylation of noradrenaline to adrenaline using S-adenosyl L-methionine (SAM) as the methyl donor.
Reaction: NAd + SAM => ADR + H+ + SAH
Compartment: cytosol
Catalyst: PNMT, phenylethanolamine N-methyltransferase activity (EC 2.1.1.28)
Where:
  SAM = S-adenosyl-L-methionine zwitterion
  ADR = (R)-adrenaline(1+)
  SAH = S-adenosyl-L-homocysteine zwitterion
Evidence (PubMed): 3372503

Genes (4): DBH, DDC, PNMT, TH